A drug

Properties
  Source: Streptomyces flavoviridis ATCC 21892

Efficacy
  Antineoplastic

Name of this drug: Zorbamycin (USAN)
KEGG drug D06385

Comment
  Glycopeptides

Cross-references
  CAS: 11056-20-5
  PubChem: 47208042
  NIKKAJI: J2.448.953A
